Menaquinone biosynthesis in Renibacterium salmoninarum (strain ATCC 33209 / DSM 20767 / JCM 11484 / NBRC 15589 / NCIMB 2235)

Class: Quinol/quinone metabolism

Member: 2-succinyl-5-enolpyruvyl-6-hydroxy-3-cyclohexene-1-carboxylate synthase, gene menD (RSal33209_2643), UniProt A9WRT6, EC 2.2.1.9
  isochorismate + 2-oxoglutarate + H(+) = 5-enolpyruvoyl-6-hydroxy-2-succinyl-cyclohex-3-ene-1-carboxylate + CO2 [RHEA:25593]
  Cofactors: Mg(2+), Mn(2+), thiamine diphosphate
  Function: Catalyzes the thiamine diphosphate-dependent decarboxylation of 2-oxoglutarate and the subsequent addition of the resulting succinic semialdehyde-thiamine pyrophosphate anion to isochorismate to yield 2-succinyl-5-enolpyruvyl-6-hydroxy-3-cyclohexene-1-carboxylate (SEPHCHC).
  Evidence for the pathway: by sequence model

Sub-pathway: menaquinol from 1,4-dihydroxy-2-naphthoate
Step 2 of 2: Demethylmenaquinone methyltransferase, gene menG (RSal33209_2638), UniProt A9WRT1, EC 2.1.1.163
  a 2-demethylmenaquinol + S-adenosyl-L-methionine = a menaquinol + S-adenosyl-L-homocysteine + H(+) [RHEA:42640]
  Function: Methyltransferase required for the conversion of demethylmenaquinol (DMKH2) to menaquinol (MKH2).
  Evidence for the pathway: by sequence model
